Olfr992-Reep1 complex
Mus musculus, CORUM

These protein are associated with OR proteins and enhance the OR responses to odorants.

Functions: receptor regulator activity
Purification: coimmunoprecipitation
Reference: PMID 15550249

Subunits (2):
- Reep1 (receptor accessory protein 1): Receptor expression-enhancing protein 1
- Or5ak22 (olfactory receptor family 5 subfamily AK member 22): Olfactory receptor
